Tryptophan synthase alpha chain (gene TRPA, UniProt C4Z135, HMDBP13291)

Organism: Lachnospira eligens ATCC 27750
EC: 4.2.1.20
Specific function: The alpha subunit is responsible for the aldol cleavage of indoleglycerol phosphate to indole and glyceraldehyde 3-phosphate.
Domains: Trp_syntA (PF00290)

Pathways:
Biosynthesis of amino acids (map01230); Biosynthesis of secondary metabolites (map01110); Glycine, serine and threonine metabolism (map00260); L-tryptophan biosynthesis; Phenylalanine, tyrosine and tryptophan biosynthesis (map00400)

Gene Ontology:
Molecular function: tryptophan synthase activity

References:
PMID 19321416